Prolongation of QT interval
Key event 1962, AOP-Wiki

Level of organisation: Organ
Upstream events: Prolongation of Action Potential Duration; Altered, Action Potential
Downstream events: Torsades de Pointes; Increased the early premature depolarizations during repolarization

Part of:
- hERG channel blockade leading to sudden cardiac death (AOP 433, as key event)
- Inhibiton of L-Type Calcium Channels leading to heart failure via QT interval prolongation and Torsades de Pointes (TdP) (AOP 552, as key event)
- Inhibition, Ether-a-go-go (ERG) Voltage-Gated Potassium Channel leading to heart failure (AOP 555, as key event)